A tailoring enzyme of natural product biosynthesis.

Cofactors: FAD
Regio- and stereospecific hydroxylation

Reaction 1: hydroxylation. Regio- and stereospecific hydroxylation at the C-3 position of the oxepin-containing quinazolinone scaffold.
  C[C@@H]1C(=O)N[C@@H](Cc2ccccc2)c2nc3c(c(=O)n21)C=CC=CO3 => C[C@@H]1C(=O)N[C@](O)(Cc2ccccc2)c2nc3c(c(=O)n21)C=CC=CO3 (Hydroxylation of the 1H-oxepin intermediate to form Oxepinamide D.)
  reaction SMARTS: [#6:1]/[#6@:2]1-[#7:13]2:[#6:7](:[#7:8]:[#6:9]3-[#8:23]-[#6:25]=[#6:24]-[#6:22]=[#6:21]-[#6:10]:3:[#6:11]:2=[#8:12])-[#6@:6](\[#6:14]-[#6:15]2:[#6:20]:[#6:19]:[#6:18]:[#6:17]:[#6:16]:2)-[#7:5]-[#6:3]-1=[#8:4]>>[#6:1]/[#6@:2]1-[#7:13]2:[#6:7](:[#7:8]:[#6:9]3-[#8:23]-[#6:25]=[#6:24]-[#6:22]=[#6:21]-[#6:10]:3:[#6:11]:2=[#8:12])-[#6@@:6](-[#8])(/[#6:14]-[#6:15]2:[#6:20]:[#6:19]:[#6:18]:[#6:17]:[#6:16]:2)-[#7:5]-[#6:3]-1=[#8:4]
  EC 1.14.13
  evidence: Heterologous expression, In vitro assay, Knock-out studies; doi:10.1021/acs.orglett.1c00166

References: doi:10.1021/acs.orglett.1c00166

The enzyme is OpaC2, flavin-dependent monooxygenase — hydroxylase (MITE MITE0000310; uniprot A0A0C1BVY7, genpept KIA75686.1).